Cefradine (cpd04247) in ModelSEED biochemistry

formula C16H19N3O4S, charge 0, mass 348.0; SMILES CC1=C(C(=O)[O-])N2C(=O)[C@@H](NC(=O)[C@H]([NH3+])C3=CCC=CC3)[C@H]2SC1; InChIKey RDLPVSKMFDYCOR-UEKVPHQBSA-N

Synonyms: (6R,7R)-7-{[(2R)-2-amino-2-cyclohexa-1,4-dien-1-ylacetyl]amino}-3-methyl-8-oxo-5-thia-1-azabicyclo[4.2.0]oct-2-ene-2-carboxylic acid; Anspor; Cephradine; Eskacef; Sefril; cephradine

KEGG C06897; MetaCyc CPD0-2068

Formed in:
- H2O [inside] + ATP [inside] + Cefradine [inside] => ADP [inside] + Phosphate [inside] + H+ [inside] + Cefradine [outside] (rxn18879, EC 3.6.3.44)